Heme O biosynthesis in Rickettsia akari (strain Hartford)

Class: Porphyrin-containing compound metabolism

Sub-pathway: heme O from protoheme
Step 1 of 1: Protoheme IX farnesyltransferase, gene ctaB (A1C_02570), UniProt A8GN36, EC 2.5.1.141
  heme b + (2E,6E)-farnesyl diphosphate + H2O = Fe(II)-heme o + diphosphate [RHEA:28070]
  Location: Cell inner membrane; Multi-pass membrane protein
  Evidence for the pathway: by sequence model
